Protein ubiquitination in Tetrahymena thermophila (strain SB210)

Class: Protein modification

Member: S-phase kinase-associated protein 1 homolog, gene SKP1, UniProt A0PGB3
  Function: Essential component of the SCF (SKP1-CUL1-F-box protein) ubiquitin ligase complex, which mediates the ubiquitination of proteins involved in cell cycle progression, signal transduction and transcription (By similarity). In the SCF complex, serves as an adapter that links the F-box protein to CUL1 (By similarity). The functional specificity of the SCF complex depends on the F-box protein as substrate recognition component (By similarity). Its association with the holoenzyme telomerase ribonucleoprotein complex suggests that it may play a role in turnover of holoenzyme telomerase complex components (PubMed:17220281).
  Evidence for the pathway: by similarity
